ARO1 (SGD:S000002534)
GO-CAM causal activity model. Organism: Saccharomyces cerevisiae S288C.

Annotated activities:
- ARO1 has 3-dehydroquinate dehydratase activity [direct assay: PMID 6355828]
- ARO1 has 3-dehydroquinate synthase activity [direct assay: PMID 6355828]
- ARO1 has 3-phosphoshikimate 1-carboxyvinyltransferase activity [direct assay: PMID 6355828]
- ARO1 acts in chorismate biosynthetic process [author statement supported by traceable reference: PMID 1943992]
- ARO1 has shikimate 3-dehydrogenase (NADP+) activity [direct assay: PMID 6355828]
- ARO1 has shikimate kinase activity [direct assay: PMID 6355828]
- ARO1 has zinc ion binding [automatically integrated combinatorial: PMID 30358795]
Other statements:
- ARO1 (located in cytoplasm) [high throughput direct assay: PMID 14562095]